Coenzyme A biosynthesis in Methanococcus maripaludis (strain C7 / ATCC BAA-1331)

Class: Cofactor biosynthesis

Member: GTP-dependent dephospho-CoA kinase, gene MmarC7_1439, UniProt A6VJ76, EC 2.7.1.237
  3'-dephospho-CoA + GTP = GDP + CoA + H(+) [RHEA:61156]
  Evidence for the pathway: by sequence model
Member: Probable L-tyrosine/L-aspartate decarboxylase, gene mfnA (MmarC7_1130), UniProt A6VIC0, EC 4.1.1.11, 4.1.1.25
  L-tyrosine + H(+) = tyramine + CO2 [RHEA:14345]
  L-aspartate + H(+) = beta-alanine + CO2 [RHEA:19497]
  Cofactors: pyridoxal 5'-phosphate
  Evidence for the pathway: by sequence model
